EC 2.4.1.321: cellobionic acid phosphorylase (BRENDA)
Reaction: 4-O-beta-D-glucopyranosyl-D-gluconate + phosphate = alpha-D-glucose 1-phosphate + D-gluconate
Class: Transferases > Glycosyltransferases > Hexosyltransferases
Synonyms: 4-O-beta-D-glucopyranosyl-D-gluconic acid: phosphate alpha-D-glucosyltransferase, CAP, CBAP, cep94B, NCU09425, NdvB, Sde_0906, XCC4077
BRENDA pathways: cellulose degradation

Nihira, T.; Saito, Y.; Nishimoto, M.; Kitaoka, M.; Igarashi, K.; Ohtsubo, K.; Nakai, H. Discovery of cellobionic acid phosphorylase in cellulolytic bacteria and fungi (2013), FEBS Lett., 587, 3556-3561.
Organisms: Neurospora crassa, Neurospora crassa DSM 1257, Xanthomonas campestris, Xanthomonas campestris pv. campestris, Xanthomonas campestris pv. campestris ATCC 33913
Protein: NCU09425 (Q7S0S2) [Neurospora crassa, Neurospora crassa DSM 1257]; XCC4077 (Q8P3J4) [Xanthomonas campestris, Xanthomonas campestris pv. campestris, Xanthomonas campestris pv. campestris ATCC 33913]
Natural substrates and products: 4-O-beta-D-glucopyranosyl-D-gluconate + phosphate <=> alpha-D-glucose 1 phosphate + D-gluconate [Neurospora crassa, Neurospora crassa DSM 1257]; 4-O-beta-D-glucopyranosyl-D-gluconate + phosphate <=> alpha-D-glucose 1-phosphate + D-gluconate [Xanthomonas campestris pv. campestris, Xanthomonas campestris pv. campestris ATCC 33913]; 4-O-beta-D-glucopyranosyl-D-gluconate + phosphate <=> alpha-D-glucose 1-phosphate + D-gluconate (it is suggested that the enzyme plays a crucial role in cellulose degradation where cellobionic acid as oxidized cellulolytic product is converted into alpha-D-glucose 1-phosphate and D-gluconic acid to enter glycolysis and the pentose phosphate pathway, respectively) [Neurospora crassa, Xanthomonas campestris, Neurospora crassa DSM 1257]; alpha-D-glucose 1 phosphate + D-gluconate <=> 4-O-beta-D-glucopyranosyl-D-gluconate + phosphate [Neurospora crassa, Neurospora crassa DSM 1257]; alpha-D-glucose 1-phosphate + D-gluconate <=> 4-O-beta-D-glucopyranosyl-D-gluconate + phosphate [Xanthomonas campestris pv. campestris, Xanthomonas campestris pv. campestris ATCC 33913]
Substrates and products: 4-O-beta-D-glucopyranosyl-D-gluconate + phosphate <=> alpha-D-glucose 1-phosphate + D-gluconate (4-O-beta-D-glucopyranosyl-D-gluconate i.e. cellobionate. Phosphorolytic reaction follows a sequential bibi mechanism) [Neurospora crassa, Xanthomonas campestris, Neurospora crassa DSM 1257]; alpha-D-glucose 1-phosphate + D-gluconate <=> 4-O-beta-D-glucopyranosyl-D-gluconate + phosphate [Neurospora crassa, Xanthomonas campestris, Neurospora crassa DSM 1257]; alpha-D-glucose 1-phosphate + D-glucuronate <=> 4-O-beta-D-glucopyranosyl-D-glucuronate + phosphate [Xanthomonas campestris pv. campestris, Xanthomonas campestris pv. campestris ATCC 33913]; alpha-D-glucose 1-phosphate + D-glucuronate -> 4-O-beta-D-glucopyranosyl-D-glucuronate + phosphate (in the synthetic direction the enzyme produces 4-O-beta-D-glucopyranosyl-D-glucuronate from alpha-D-glucose 1-phosphate and D-glucuronate with low activity) [Neurospora crassa, Xanthomonas campestris]
Inhibitors (-): 4-O-beta-D-glucopyranosyl-D-gluconate [Neurospora crassa]
Ki: 7.3 mM for 4-O-beta-D-glucopyranosyl-D-gluconate (pH 7.0, 30°C) [Neurospora crassa]
KM: 0.1 mM for phosphate (pH 7.0, 30°C) [Neurospora crassa]; 0.21 mM for alpha-D-glucose 1-phosphate (pH 6.5, 30°C) [Xanthomonas campestris]; 0.21 mM for alpha-D-glucose 1-phosphate (pH 6.0-6.5, 30°C) [Xanthomonas campestris pv. campestris]; 1 mM for 4-O-beta-D-glucopyranosyl-D-gluconate (pH 7.0, 30°C) [Neurospora crassa]; 2 mM for D-gluconate (pH 6.5, 30°C) [Xanthomonas campestris]; 2 mM for D-gluconate (pH 6.0-6.5, 30°C) [Xanthomonas campestris pv. campestris]; 2.4 mM for D-glucuronate (pH 6.5, 30°C) [Xanthomonas campestris]; 2.4 mM for D-glucuronate (pH 6.0-6.5, 30°C) [Xanthomonas campestris pv. campestris]; 3.4 mM for D-gluconate (pH 6.5, 30°C) [Neurospora crassa]; 3.4 mM for D-gluconate (pH 6.0-6.5, 30°C) [Neurospora crassa]
kcat: 43 s-1 for D-glucuronate (pH 6.5, 30°C) [Xanthomonas campestris]; 43 s-1 for D-glucuronate (pH 6.0-6.5, 30°C) [Xanthomonas campestris pv. campestris]; 127 s-1 for alpha-D-glucose 1-phosphate (pH 6.5, 30°C) [Xanthomonas campestris]; 127 s-1 for alpha-D-glucose 1-phosphate (pH 6.0-6.5, 30°C) [Xanthomonas campestris pv. campestris]; 146 s-1 for D-gluconate (pH 6.5, 30°C) [Neurospora crassa]; 146 s-1 for D-gluconate (pH 6.0-6.5, 30°C) [Neurospora crassa]; 173 s-1 for D-gluconate (pH 6.5, 30°C) [Xanthomonas campestris]; 173 s-1 for D-gluconate (pH 6.0-6.5, 30°C) [Xanthomonas campestris pv. campestris]; 306 s-1 for phosphate (pH 7.0, 30°C) [Neurospora crassa]; 306 s-1 for 4-O-beta-D-glucopyranosyl-D-gluconate (pH 7.0, 30°C) [Neurospora crassa]
kcat/KM: 18 mM-1 s-1 for D-glucuronate (pH 6.5, 30°C) [Xanthomonas campestris]; 87 mM-1 s-1 for D-gluconate (pH 6.5, 30°C) [Xanthomonas campestris]; 605 mM-1 s-1 for alpha-D-glucose 1-phosphate (pH 6.5, 30°C) [Xanthomonas campestris]
Localisation: cytoplasm [Xanthomonas campestris pv. campestris, Neurospora crassa]
Subunits: homodimer (2 * 84000, SDS-PAGE) [Xanthomonas campestris]; homodimer (2 * 87000, SDS-PAGE) [Neurospora crassa]; homodimer (2 * 84000, SDS-PAGE, 2 * 89700, amino acid sequence) [Xanthomonas campestris pv. campestris]; homodimer (2 * 87000, SDS-PAGE, 2 * 90796, amino acid sequence) [Neurospora crassa]; homodimer (2 * 89700, calculated from sequence) [Xanthomonas campestris]; homodimer (2 * 90769, calculated from sequence) [Neurospora crassa]
Molecular weight: 84000 Da (2 * 84000, SDS-PAGE) [Xanthomonas campestris]; 84000 Da (2 * 84000, SDS-PAGE, 2 * 89700, amino acid sequence) [Xanthomonas campestris pv. campestris]; 87000 Da (2 * 87000, SDS-PAGE) [Neurospora crassa]; 87000 Da (2 * 87000, SDS-PAGE, 2 * 90796, amino acid sequence) [Neurospora crassa]; 89700 Da (2 * 84000, SDS-PAGE, 2 * 89700, amino acid sequence) [Xanthomonas campestris pv. campestris]; 89700 Da (2 * 89700, calculated from sequence) [Xanthomonas campestris]; 90769 Da (2 * 90769, calculated from sequence) [Neurospora crassa]; 90796 Da (2 * 87000, SDS-PAGE, 2 * 90796, amino acid sequence) [Neurospora crassa]; 171000 Da (gel filtration) [Neurospora crassa]; 179000 Da (gel filtration) [Xanthomonas campestris pv. campestris, Xanthomonas campestris]
pH optimum: 6 (synthetic activity) [Xanthomonas campestris]; 6 (synthetic reaction) [Xanthomonas campestris pv. campestris]; 6.5 (synthetic activity) [Neurospora crassa]; 6.5 (synthetic reaction) [Neurospora crassa]; 7 (phosphorolytic reaction) [Xanthomonas campestris pv. campestris, Neurospora crassa]; 7 (phosphorolytic activity) [Neurospora crassa, Xanthomonas campestris]
Temperature optimum: 30 °C (assay at) [Neurospora crassa, Xanthomonas campestris]
pH stability: 5-10 (4°C, 24 h, stable) [Xanthomonas campestris]; 5-10.5 [Xanthomonas campestris pv. campestris]; 5.5-9 [Neurospora crassa]; 5.5-9 (4°C, 24 h, stable) [Neurospora crassa]
Thermal stability: 35 °C (15 min, stable) [Neurospora crassa, Xanthomonas campestris]; 35 °C (15 min stable up to) [Xanthomonas campestris pv. campestris, Neurospora crassa]
Cloning: expressed in Escherichia coli [Xanthomonas campestris pv. campestris, Neurospora crassa]; expression in Escherichia coli as a His-tagged fusion protein [Neurospora crassa, Xanthomonas campestris]
Names used: 4-O-beta-D-glucopyranosyl-D-gluconic acid: phosphate alpha-D-glucosyltransferase [Neurospora crassa, Xanthomonas campestris]; NCU09425 (locus name) [Neurospora crassa]; XCC4077 (locus name) [Xanthomonas campestris]

Hildebrand, A.; Szewczyk, E.1, Lin, H.; Kasuga, T.; Fan, Z. Engineering Neurospora crassa for improved cellobiose and cellobionate production (2015), Appl. Environ. Microbiol., 81, 597-603.
Organisms: Neurospora crassa, Neurospora crassa DSM 1257
Protein: NCU09425 (Q7S0S2) [Neurospora crassa, Neurospora crassa DSM 1257]
Application: synthesis (an engineered strain of Neurospora crassa (F5) with six of seven beta-glucosidase (bgl) genes knocked out produces cellobiose and cellobionate directly from cellulose without the addition of exogenous cellulases. Further modification by knock-out of catabolite repression genes, cre-1 and ace-1, leads to improved cellobiose dehydrogenase and exoglucanase expression but not to an improvement in cellobiose or cellobionate production. Deletion of the cellobionate phosphorylase gene NdvB from the genome of F5 lacking ace-1 and cre-1 to prevent the consumption of cellobiose and cellobionate results in a slightly reduced hydrolysis rate and in convertsion of 75% of the cellulose consumed to the desired products, cellobiose and cellobionate, compared to 18% converted by the strain F5 lackong only ace-1 cre-1) [Neurospora crassa]
Names used: NdvB [Neurospora crassa]

Li, X.; Chomvong, K.; Yu, V.Y.; Liang, J.M.; Lin, Y.; Cate, J.H. Cellobionic acid utilization: from Neurospora crassa to Saccharomyces cerevisiae (2015), Biotechnol. Biofuels, 8, 120.
Organisms: Neurospora crassa, Neurospora crassa DSM 1257
Protein: NCU09425 (Q7S0S2) [Neurospora crassa, Neurospora crassa DSM 1257]
Substrates and products: 4-O-beta-D-glucopyranosyl-D-gluconate + phosphate -> alpha-D-glucose 1 phosphate + D-gluconate [Neurospora crassa, Neurospora crassa DSM 1257]; no substrate: cellobiose [Neurospora crassa, Neurospora crassa DSM 1257]
Function: physiological function (extracellular cellobionic acid can be imported directly by CBT-1 or cleaved to gluconic acid and glucose by beta-glucosidase NCU08755 outside the cells. Intracellular cellobionic acid is further cleaved to glucose 1-phosphate and gluconic acid by CAP. The aldonic acid pathway can be implemented in Saccharomyces cerevisiae when Neurospora crassa gluconokinase is coexpressed, resulting in cellobionic acid consumption in both aerobic and anaerobic conditions) [Neurospora crassa]
Names used: CAP [Neurospora crassa]; NCU09425 [Neurospora crassa]

Nam, Y.W.; Nihira, T.; Arakawa, T.; Saito, Y.; Kitaoka, M.; Nakai, H.; Fushinobu, S. Crystal structure and substrate recognition of cellobionic ccid phosphorylase, which plays a key role in oxidative cellulose degradation by microbes (2015), J. Biol. Chem., 290, 18281-18292.
Organisms: Saccharophagus degradans, Saccharophagus degradans DSM 17024
Protein: cep94B (Q21MB1) [Saccharophagus degradans, Saccharophagus degradans DSM 17024]
Substrates and products: 4-O-beta-D-glucopyranosyl-D-gluconate + phosphate <=> alpha-D-glucose 1 phosphate + D-gluconate [Saccharophagus degradans, Saccharophagus degradans DSM 17024]; alpha-D-glucose 1 phosphate + D-gluconate <=> 4-O-beta-D-glucopyranosyl-D-gluconate + phosphate [Saccharophagus degradans, Saccharophagus degradans DSM 17024]; alpha-D-glucose 1 phosphate + D-glucuronate <=> 4-O-beta-D-glucopyranosyl-D-glucuronate + phosphate [Saccharophagus degradans, Saccharophagus degradans DSM 17024]; sequential bi-bi mechanism [Saccharophagus degradans, Saccharophagus degradans DSM 17024]
KM: 1.7 mM for D-gluconate (wild-type, pH 6.5, 30°C) [Saccharophagus degradans]; 13.4 mM for D-glucuronate (wild-type, pH 6.5, 30°C) [Saccharophagus degradans]; 41 mM for D-gluconate (mutant Q190A, pH 6.5, 30°C) [Saccharophagus degradans]
kcat: 24 s-1 for D-gluconate (mutant Q190A, pH 6.5, 30°C) [Saccharophagus degradans]; 34.6 s-1 for D-glucuronate (wild-type, pH 6.5, 30°C) [Saccharophagus degradans]; 130 s-1 for D-gluconate (wild-type, pH 6.5, 30°C) [Saccharophagus degradans]
kcat/KM: 0.58 mM-1 s-1 for D-gluconate (mutant Q190A, pH 6.5, 30°C) [Saccharophagus degradans]; 2.58 mM-1 s-1 for D-glucuronate (wild-type, pH 6.5, 30°C) [Saccharophagus degradans]; 76 mM-1 s-1 for D-gluconate (wild-type, pH 6.5, 30°C) [Saccharophagus degradans]
Specific activity: 9 µmol/min/mg (substrate 4-O-beta-D-glucopyranosyl-D-gluconate, mutant Q190A, pH 6.5, 30°C) [Saccharophagus degradans]; 62 µmol/min/mg (substrate 4-O-beta-D-glucopyranosyl-D-gluconate, wild-type, pH 6.5, 30°C) [Saccharophagus degradans]
Variants: Q190A (about 10% of wild-type activity) [Saccharophagus degradans]; R609A (complete loss of activity) [Saccharophagus degradans]; R613A (complete loss of activity) [Saccharophagus degradans]
Subunits: dimer (2 * 88700, SDS-PAGE) [Saccharophagus degradans]
Molecular weight: 88700 Da (2 * 88700, SDS-PAGE) [Saccharophagus degradans]; 147000 Da (gel filtration) [Saccharophagus degradans]
Crystal structure: structures of ligand-free and complex forms with cellobionic acid, gluconic acid, and a synthetic disaccharide product from glucuronic acid, up to 1.6 A resolution. The active site is located near the dimer interface. At subsite +1, the carboxylate group of gluconic acid and cellobionic acid is recognized by residues Arg609 and Lys613. Additionally, one residue from the neighboring protomer (Gln190) is involved. These residues are critical for the binding and catalysis of gluconic acid and glucuronic acid [Saccharophagus degradans]
Names used: CBAP [Saccharophagus degradans]; cep94B [Saccharophagus degradans]; Sde_0906 [Saccharophagus degradans]

BRENDA reference 759135
Organisms: Neurospora crassa, Neurospora crassa FGSC 2489
Application: synthesis (engineering of recombinant Neurospora crassa strains to produce cellobionate. Recombinant strains heterologously express laccase genes from different sources in Neurospora crassa which has six out of seven beta-glucosidase, two transcription factors, and the cellobionate phosphorylase (ndvB) genes deleted. The engineered strain produces 47.4 mM cellobionate from cellulose without any enzyme addition) [Neurospora crassa]
Names used: NdvB [Neurospora crassa]